Pathway figure: G-protein-coupled receptors mediate omega-3 PUFAs-inhibited colorectal cancer by activating the Hippo pathway
Paper: G-protein-coupled receptors mediate ω-3 PUFAs-inhibited colorectal cancer by activating the Hippo pathway. Kun Zhang, et al. Oncotarget. 2016 Sep 6;7(36):58315-58330. PMC5295433, F8
Candidate Homo sapiens genes, from OCR of the figure and alias matching: MST1, LATS1, AREG, NAIP, MCL1, TF, BIRC2

Caption: See Discussion for details.
